Ortholog: beta-D-glucosyl crocetin beta-1,6-glucosyltransferase
KEGG ortholog K21354
Symbol: UGT94E5
EC: 2.4.1.330

Reactions catalysed:
* UDP-glucose + beta-D-Glucosyl crocetin <=> UDP + beta-D-Gentiobiosyl crocetin (R10988)
* UDP-glucose + Bis(beta-D-glucosyl) crocetin <=> UDP + trans-Crocetin (beta-D-glucosyl) (beta-D-gentibiosyl) ester (R10989)
* UDP-glucose + trans-Crocetin (beta-D-glucosyl) (beta-D-gentibiosyl) ester <=> UDP + Crocin (R10990)

Pathways:
* Biosynthesis of various plant secondary metabolites (map00999)
* Metabolic pathways (map01100)
* Biosynthesis of secondary metabolites (map01110)

Modules:
* Crocin biosynthesis, crocetin => crocin (M00900)

Functional classification:
* Enzymes > 2. Transferases > 2.4  Glycosyltransferases > 2.4.1  Hexosyltransferases > 2.4.1.330  beta-D-glucosyl crocetin beta-1,6-glucosyltransferase

Cross-references:
* CAZy: GT1

References:
* Nagatoshi M et al. UGT75L6 and UGT94E5 mediate sequential glucosylation of crocetin to crocin in Gardenia jasminoides. FEBS Lett 586:1055-61 (2012) doi:10.1016/j.febslet.2012.03.003
